GALNT17 (Homo sapiens): relations recorded in Comparative Toxicogenomics Database
Gene-to-gene relations here were derived automatically, often by joining two papers through a shared chemical. They need not mean that one gene acts on the other.

GALNT17 has its expression controlled by NOG [PMID 27188386].
GALNT17 is affected by 2-palmitoylglycerol [PMID 37199045]; Arsenic [PMID 25304211]; Resveratrol [PMID 23557933]; aflatoxin B1 [PMID 30157460]; amiodarone [PMID 19774075]; arsenite(3-) [PMID 23974009]; belinostat [PMID 27188386]; benzo[a]pyrene [PMID 27901495, 30157460]; benzo[e]pyrene [PMID 30157460]; cyclosporin A [PMID 27989131]; dorsomorphin [PMID 27188386]; doxorubicin [PMID 29803840]; lead(0) [PMID 28903495]; methapyrilene [PMID 30157460]; sunitinib [PMID 31533062]; trichostatin A [PMID 24935251]; triclosan [PMID 30510588]; valproic acid [PMID 23179753, 26272509, 27188386, 29154799].